Reaction: 13-desoxypaxilline (MNXM1100319) + H(+) (MNXM1) + O2 (MNXM735438) + NADPH (MNXM738702) = NADP(+) (MNXM5) + paxilline (MNXM68989) + H2O (WATER)
Mass and charge balanced.

The same reaction in each source database:
- KEGG: 13-Desoxypaxilline + NADPH + H+ + Oxygen <=> Paxilline + NADP+ + H2O
- ModelSEED: NADPH + O2 + H+ + 13-Desoxypaxilline = H2O + NADP + Paxilline

Names: 13-desoxypaxilline,NADPH:oxygen oxidoreductase
EC numbers: 1.14.13.-
Source identifiers: KEGG R10359, ModelSEED rxn40180
MetaNetX MNXR150805
